Thioredoxin-interacting protein: A new therapeutic target in bone metabolism disorders?
Thioredoxin-interacting protein: A new therapeutic target in bone metabolism disorders?. Na Jiang, et al. Front Immunol. 2022;13:955128. PMC9428757, F5

Summary of TXNIP regulation and functions. Several factors, such as glucose, glucocorticoids, metals, and aging, are known to regulate the expression of TXNIP. In contrast, TXNIP induces the emergence of oxidative stress, leading to the release of a large amount of ROS and amplifying the body’s oxidative stress response. However, owing to changes in the expression of TXNIP, three main effects can be noted: (1) The formation and function of the TXNIP–TRX complex. (2) TXNIP functions as a potential binding partner of NLRP3. TXNIP dissociates from TRX and binds to NLRP3, resulting in activation of the NLRP3 inflammasome pathway under ROS. Thus, caspase-1 is activated and promotes the maturation and release of the inflammatory factors IL-1β and IL-18, which eventually leads to cellular inflammation. (3) The mechanism by which TXNIP and NLRP3 form a complex to induce the pyroptosis-related factor Gasdermin D remains to be determined. Changes in these three mechanisms are the possible underlying mechanisms of TXNIP causing the abnormal metabolism of bone cells, mainly osteoblasts, osteoclasts, and chondrocytes, ultimately leading to bone metabolism disorders.

Text mining of the figure suggests these Homo sapiens genes: TXNIP, NLRP3, GSDMD, CASP1
Text mining of the figure suggests these Mus musculus genes: Txnip, Nlrp3, Gsdmd, Casp1
